A KEGG ortholog group

This ortholog is leukocyte cell-derived chemotaxin-2.
KEGG ortholog K25755
Symbol: LECT2

## Genes in model organisms
Homo sapiens (human): LECT2
Caenorhabditis elegans (nematode): lect-2
